ATP:thiamine-diphosphate phosphotransferase
KEGG reaction R00616

## Equation
ATP + Thiamin diphosphate <=> ADP + Thiamin triphosphate

## Compounds
* ATP (C00002, C10H16N5O13P3)
* ADP (C00008, C10H15N5O10P2)
* Thiamin diphosphate (C00068, C12H19N4O7P2S)
* Thiamin triphosphate (C03028, C12H20N4O10P3S)

## Substrate-product pairs
* ATP / ADP (RC00002)
* Thiamin diphosphate / Thiamin triphosphate (RC00002)

## Pathways
* Thiamine metabolism (map00730)
* Metabolic pathways (map01100)

## Enzymes
* thiamine-diphosphate kinase (EC 2.7.4.15)

## Cross-references
* RHEA: 11243
